Pathway figure: Model showing the intergenerational inheritance of starvation memory from the mothers to the progeny via the RpL10Ab negative feedback loop
Paper: Maternal starvation primes progeny response to nutritional stress. Kelly Voo, et al. PLoS Genet. 2021 Nov;17(11):e1009932. PMC8659306, F7

Caption: Starvation increases the expression of four sisRNAs (sisR-1 to sisR-4) in the ovaries, which results in a decrease in oocyte production. Those oocytes that managed to develop past the apoptotic checkpoint have higher levels of sisR-8 and RpL10Ab mRNA, which is later translated into RpL10Ab protein during development. Both sisR-8 and RpL10Ab repress the splicing of RpL10Ab pre-mRNA transcribed during development and result in a lower basal expression of RpL10Ab. This leads to a more active TOR pathway in the progeny germline, lower sisR-1 to sisR-4 expression and consequently greater resistance to starvation-induced oocyte loss.
